Text mining of the figure suggests these Homo sapiens genes: TGFB1, TGFB2, TGFB3, TGFBR2, NR2C1, TNFRSF14, TMEFF2, TAS1R2, DEPDC7, TXNRD3, TGFBR1, TRI-AAT9-1, SMAD1, SMAD4, SMAD5, SMAD6, SMAD7, SMAD9, SMAD2, SMAD3, AKT1, AKT2, AKT3, PIK3CA, PIK3CB, PIK3CD, PIK3CG, PIK3R3, PIK3R4, PIK3R5, PIK3R6, PIK3R1, PIK3R2, MAPK3, MAPK1, MAP3K7, NR2C2, JUN, JUNB, JUND, MAPK8, MAPK9, MAPK10

Caption: Targeting TGF-β signalling. Firstly, by inhibiting TGF-β from being translated and transcribed. Antisense oligodeoxynucleotides (ODN) (Trabedersen), siRNAs, or DNA enzymes can all inhibit the transcription or translation of TGF-β mRNA. Secondly, inhibition of latent TGF-β activation. Fibrosis can be treated with anti- αvβ6 integrin antibody while αvβ6 integrin activates TGF-β, and anti-αvβ6 antibody decreases collagen production and partially inhibits TGF-activity. Thirdly, Inhibition of activated TGF-β binding to its receptor by ligand trapping. TGFβRII/Fc, which consists of the extracellular domain of the TGFβ type II receptor combined with an immunoglobulin heavy-chain Fc fragment, efficiently hindered TGFβ1 to binding with the extracellular receptor. Fourthly, by blocking intracellular TGF-β signalling. Galunisertib is an oral inhibitor of TGF-β type I receptor kinase, and it inhibited the phosphorylation of Smad2/3, thereby blocking TGF-β signalling. TGF-β signalling is mediated via non-SMAD pathways, including PI3K/AKT, ERK and JNK, which can lead to ECM creation and myofibroblast activation. PI3K/AKT, phosphatidylinositol 3-kinase/protein kinase B; ERK(MAPK), mitogen-activated protein kinase; JNK, c-Jun N-terminal kinase. (The grey arrow means promotion and the T bar means inhibitory effect.)
Paper: Exploring the Antifibrotic Mechanisms of Ghrelin: Modulating TGF-β Signalling in Organ Fibrosis. Mei Li, et al. Expert Rev Mol Med. 2025;27(NA). PMC11879379, F3
Pathway figure: Targeting TGFB signalling
